Text mining of the figure suggests these Homo sapiens genes: CP, NODAL, FGF4, FGF2, FOXD4, NANOG, FOXO1

Caption: Differentially expressed genes in the important signaling pathway and their connectivity while emphasized into metabolic disease and disorders in the 45 month PCBs exposed population in Slovakia between genes expressed (with ≥1.5 fold change, t-test, p <0.05) in a cellular level with some downstream effects, e.g.; Gene expression, Differentiation, Cell survival, etc. Geometric figures in red denote up-regulated genes and those are green indicate down-regulation. Genes in the top networks were allowed to grow our pathway with the direct/indirect relationship from the IPA knowledge base with the stringent filter, experimentally observed, those who were only from human study. Canonical pathways (functions/signaling; CP) viz., Insulin Receptor signaling, Type 1 and Type 2 Diabetes Mellitus Signaling, Maturity-Onset Diabetes of Young (MODY) signaling that are highly represented are shown within the box. Genes in uncolored notes were not identified as differentially expressed in our experiment and were integrated into computational generated networks based on evidence stored in the IPA knowledge base.
Paper: Biomarkers Linking PCB Exposure and Obesity. Somiranjan Ghosh, et al. Curr Pharm Biotechnol. ;15(11):1058-1068. PMC4292903, Fig. 2
Pathway figure: Biomarkers Linking PCB Exposure and Obesity.
